Triclosan
Oryctolagus cuniculus, Comparative Toxicogenomics Database, MeSH D014260

Interactions in context:
- Triclosan inhibits the reaction [tetrabromobisphenol A promotes the reaction [Ryanodine binds to RYR1 protein]] (PMID 28143888)
